Organism: Aromatoleum aromaticum (strain DSM 19018 / LMG 30748 / EbN1) (Azoarcus sp. (strain EbN1))

Sub-pathway: GMP from XMP (L-Gln route)
Step 1 of 1: GMP synthase [glutamine-hydrolyzing], gene guaA (AZOSEA37940), UniProt Q5NYE5, EC 6.3.5.2
  XMP + L-glutamine + ATP + H2O = GMP + L-glutamate + AMP + diphosphate + 2 H(+) [RHEA:11680]
  Function: Catalyzes the synthesis of GMP from XMP.
  Evidence for the pathway: by sequence model

Pathway: GMP biosynthesis (purine metabolism) in Aromatoleum aromaticum (strain DSM 19018 / LMG 30748 / EbN1) (Azoarcus sp. (strain EbN1)).
